Organism: Pedobacter sp. BAL39
Source: RegPrecise 3
Regulator type: Transcription factor
Size: 1 genes in 1 operons
Method: comparative genomics reconstruction; positions are relative to the first gene's start codon

Regulated operons:
- omp. Site: AACCGGACCAT-(12)-AACTGGTATAC-(4)-GTGGTACGGCA at -79 (score 13.6). Genes: omp (PBAL39_24293): TonB-dependent receptor domain protein, putative outer membrane transporter.

Regulon: Cpin_4623 regulon
Biological process: Metabolite transport
Regulator family: GntR/MocR
Regulator locus tag: PBAL39_24288
Regulog: Cpin_4623 - Sphingobacteria
